Organism: Homo sapiens
Source: DIANA-TarBase

Experimentally supported targets (480):
ABCF2, ABI3, ABL1, ACLY, ACSS2, ACTR3, ACVRL1, ADAMTS2, ADAMTS4, ADAR, ADGRF5, ADIPOR2, ADPGK, AFAP1, AGO4, AHNAK, AKAP12, ALDH18A1, ALPK3, ANKIB1, AP2M1, APP, APRT, AQR, ARF3,
ARFGEF1, ARHGAP23, ARHGAP24, ARPC5L, ASAP2, ATF7IP, ATG4A, ATP2A2, ATP2B4, ATP5MF, ATP8B2, ATXN1, AXIN1, B4GALT1, BAP1, BAZ1B, BBLN, BCL7C, BICD2, BLMH, BLTP2, BMPR2, BRD4, BTN3A2, C1orf50,
CACNA1D, CALCRL, CALM1, CALU, CAMLG, CBX6, CCNF, CD93, CDC42EP1, CDH5, CDK12, CDK8, CDKN1A, CDYL2, CEACAM6, CHD4, CHD8, CIAO1, CIAO2B, CLASP2, CLINT1, CLPTM1, CLSTN1, COL4A1, CRTC3,
CRYZ, CSNK1A1, CSRP1, CTCF, CTDSP2, CTIF, CTNND1, CTSA, CUL4B, CYBRD1, DAG1, DAP, DAZAP1, DAZAP2, DDX17, DDX42, DDX51, DDX6, DGCR6, DHCR24, DHFR2, DHX32, DIAPH1, DLG1, DNMBP,
DOC2B, DOCK6, DOK4, DST, DYM, DYNLRB1, DYSF, E2F2, ECE1, EDC3, EDEM1, EEIG1, EHBP1L1, EIF2S1, EIF4G1, ELF1, ENG, ENSG00000255103, EPHB4, ERV3-1, ETF1, ETV3, ETV4, ETV6, FAAP100,
FADS2, FAM53B, FBLIM1, FBLN1, FBXL12, FGD5, FGFR1, FILIP1, FN1, FOXP1, FTH1, FUS, G6PD, GAS6, GATAD2A, GATD3, GBA2, GDI1, GFOD2, GIT1, GLG1, GLUD2, GNAQ, GOLGA3, GPI,
GPX4, GPX7, GREM1, GRIPAP1, GRWD1, GSE1, GSR, H2AC6, H6PD, HADHB, HAPSTR1, HCFC1, HDGFL3, HIF1A, HIPK2, HNRNPU, HNRNPUL1, HOXA9, HRAS, HSP90AB1, HSPA8, HSPG2, HUWE1, IDH2, IL13RA1,
IPO4, IPO9, IREB2, IRF2BP2, IRGQ, ITGA5, ITGA6, IWS1, JAK1, JAM3, JPT1, JPT2, KBTBD6, KCTD12, KIAA1191, KIF1C, KIF20A, KIF2A, KPNA6, KPNB1, LAMA4, LAMB1, LAMB2, LAMP1, LARP1,
LASP1, LDHB, LHFPL2, LIMD1, LIMK1, LPP, LRFN3, LSS, LYL1, MAGED1, MAP1B, MAP2, MAPKAPK2, MAPRE1, MARCHF8, MARCKSL1, MCAM, MCFD2, MDH1, MDN1, MECOM, MEF2A, METAP2, METTL15, METTL26,
MFHAS1, MIDN, MIMS1, MIMS2, MPG, MRFAP1, MRPL27, MTDH, MTR, MYLIP, MYO10, MYO5A, MYOF, N4BP2, NACC1, NADSYN1, NAP1L4, NCAPD2, NCOA4, NCOA6, NCOR2, NCSTN, NDRG1, NDST1, NDUFC2,
NECTIN1, NFIC, NME4, NMT1, NOB1, NRBP1, NTN4, NUCLEOLIN, NUDT2, NUFIP2, NUP62, OGA, OS9, PABPC1, PAPPA, PAPSS2, PARP1, PARVB, PCDHGC3, PCGF2, PCM1, PCYT1A, PDE12, PDF, PDGFB,
PDLIM1, PDLIM5, PDXP, PECAM1, PFKFB3, PHAX, PHF20, PIGT, PIGW, PIK3R2, PIM3, PITRM1, PKN1, PLCB1, PLEKHO2, PLS3, PLXNA1, PNPLA2, PODXL, POFUT4, POLD4, POLE4, POLG, PPM1F, PPP1R7,
PPP1R9A, PPP2R5E, PPP6R1, PRKDC, PRMT1, PROCR, PRPF3, PRPF4, PRRC2A, PRRC2B, PRSS23, PRXL2A, PSAP, PSMB3, PSMB4, PSMB5, PSME2, PSME4, PSMG3, PTTG1IP, QSER1, R3HDM2, RAB1B, RAB29, RAB5C,
RABAC1, RABGEF1, RAD51C, RANGRF, RBM12, RBM42, RC3H2, RER1, RHOB, RHOC, RIF1, RNASE1, RNF10, RNF187, RNF217, ROR1, RP11-247C2.2, RP4-539M6.19, RPN1, RPS3, RSL1D1, RTL8C, RUSC2, SAMD12, SAMHD1,
SAR1A, SASH1, SCG2, SCRN1, SDC3, SEC24D, SEH1L, SEMA4C, SEPHS2, SEPTIN10, SEPTIN8, SERTAD2, SETD1A, SETD1B, SGPL1, SH3TC1, SHC1, SHISA3, SHKBP1, SIGMAR1, SIK2, SIN3A, SIPA1L3, SKI, SLC1A4,
SLC1A5, SLC25A3, SLC25A30, SLC25A5, SLC61A1, SLC8B1, SLC9D1, SMARCA2, SMARCD2, SMC1A, SMCO4, SMIM15, SMIM24, SMOX, SMURF1, SNAI1, SNX12, SPARCL1, SPEN, SPRED2, SPTAN1, SQSTM1, SRP68, SRPRA, SRRM2,
SRSF1, SRSF4, ST13, ST3GAL2, STAT1, STEAP1B, STK25, STK38, STOM, SUMO3, SWAP70, SYNGAP1, SYNJ2BP, TACC1, TASOR2, TBC1D2, TBCD, TCF20, TCN2, TDG, TGM2, THOC5, THRAP3, TIMP2, TIPE1,
TLN1, TMEM127, TMEM86A, TMEM87B, TMEM97, TNIK, TNPO2, TNS1, TOMM22, TOR1A, TP53INP1, TPM1, TPM4, TPP2, TRAM2, TRAP1, TRIB1, TRIO, TRPC4AP, TSPAN14, TSPAN18, TSPAN3, TTC7B, UBB, UBE2G2,
UBE2Q1, UBL4A, UNC45A, UQCRFS1, UQCRQ, URM1, USF2, USP34, USP9X, VAMP3, VASH1, WDR11, WDR54, WNK1, WSCD1, YIPF6, ZC3H11A, ZC3H7B, ZFAND3, ZFP36, ZFR, ZMAT2, ZNF12, ZNF358, ZNF395,
ZNF512B, ZNF609, ZNF621, ZNF664, ZNRD2

microRNA: hsa-miR-23b-5p
